# Menkes syndrome
KEGG disease H00209
Category: Inherited metabolic disorder

Menkes disease (MD) is an X-linked recessive disorder of copper deficiency caused by mutation of a copper-transporting P-type ATPase, resulting in dysfunction of copper-dependent enzymes. The patients with classical MD have severe developmental and neurological impairments due to subnormal amount of copper in the brain and a variety of symptoms such as connective tissue abnormalities, tortuosity of blood vessels and peculiar hair. Most of the classical MD patients die before the age of 3 years.

Genes
* ATP7A (ATPase copper transporting alpha)

Pathways
* Mineral absorption (hsa04978)

Subgroups
* Menkes disease
* Occipital horn syndrome

Classification
* Human diseases in ICD-11 classification > 05 Endocrine, nutritional or metabolic diseases > Metabolic disorders > Disorders of metabolite absorption or transport > 5C64  Disorders of mineral absorption or transport

Cross-references
* ICD-11: 5C64.0Y
* MeSH: D007706
* OMIM: 309400

References
* Bertini I and Rosato A. Menkes disease. Cell Mol Life Sci 65:89-91 (2008) doi:10.1007/s00018-007-7439-6
* de Bie P et al. Molecular pathogenesis of Wilson and Menkes disease: correlation of mutations with molecular defects and disease phenotypes. J Med Genet 44:673-88 (2007) doi:10.1136/jmg.2007.052746
* Voskoboinik I and Camakaris J. Menkes copper-translocating P-type ATPase (ATP7A): biochemical and cell biology properties, and role in Menkes disease. J Bioenerg Biomembr 34:363-71 (2002) doi:10.1023/A:1021250003104
